Pathway figure: Haematopoiesis
Paper: The NOTCH signaling pathway in normal and malignant blood cell production. Sukanya Suresh, et al. J Cell Commun Signal. 2015 Mar;9(1):5-13. PMC4414835, F3
Text mining of the figure suggests these Homo sapiens genes: CD38, CD34, FCGR1BP, CASP3, ATXN1, KIT, LCK, MATK

Caption: Haematopoiesis. Blood cell production is maintained by a small population of stem cells found in the bone marrow; these cells have the ability to self-renew or differentiate. Cells then differentiate to multi-potential and lineage committed progenitors; these cells can’t be distinguished morphologically, only by the use of clonogenic assays. The final stage of differentiation is when the cells develop their characteristic morphology and are released into the circulation
